CDC36 (SGD:S000002324)
GO-CAM causal activity model. Organism: Saccharomyces cerevisiae S288C.

Annotated activities:
- CDC36 acts in deadenylation-dependent decapping of nuclear-transcribed mRNA [PMID 26952104]
- CDC36 has no recorded molecular function [GO_REF:0000015]
- CDC36 acts in positive regulation of transcription elongation by RNA polymerase II [PMID 21406554]
- CDC36 acts in response to pheromone triggering conjugation with cellular fusion [PMID 2111445]
- CDC36 acts in nuclear-transcribed mRNA poly(A) tail shortening [PMID 11889048]
- CDC36 acts in protein ubiquitination (input EGD2) [PMID 16926149]
- CDC36 acts in transcription elongation by RNA polymerase II [PMID 11404327]
- CDC36 acts in deadenylation-independent decapping of nuclear-transcribed mRNA [PMID 15706350]
- CDC36 acts in regulation of cell cycle [PMID 2111445]
- CDC36 acts in nuclear-transcribed mRNA catabolic process, deadenylation-dependent decay [PMID 11889048]
Other statements:
- CDC36 (located in cytoplasm) [PMID 11889048]
- CDC36 (located in nucleus) [PMID 7926748]
- CDC36 (part of CCR4-NOT core complex) [PMID 10490603]